7-(3-(3-hydroxy-4-(4'-iodophenoxy)-1-butenyl)-7-oxabicyclo(2.2.1)heptan-2-yl)-5-heptenoic acid
Rattus norvegicus, Comparative Toxicogenomics Database, MeSH C061750

Interactions in context:
- 7-(3-(3-hydroxy-4-(4'-iodophenoxy)-1-butenyl)-7-oxabicyclo(2.2.1)heptan-2-yl)-5-heptenoic acid binds to and results in increased activity of TBXA2R protein (PMID 17997380)
